Relations of Homo sapiens RHBG in Recon X, through Pathway Commons
The pairs below are inferred automatically from reactions and complexes. Any citations are for those, not for the pair itself.

RHBG catalyses a step that follows the step catalysed by ADA [PMID 1417776, 8595899, 10444453, 11024028, 12381379, 12920597 and 3 more]; AKR1A1 [PMID 1417776, 8595899, 10444453, 11024028, 12009299, 12669231 and 3 more]; AKR1B1 [PMID 1417776, 8595899, 10444453, 11024028, 12009299, 12669231 and 3 more]; ALDH1A3 [PMID 1417776, 5498429, 8595899, 10444453, 11024028, 12920597 and 2 more]; ALDH3A1 [PMID 1417776, 5498429, 8595899, 10444453, 11024028, 12920597 and 2 more]; ALDH3B1 [PMID 1417776, 5498429, 8595899, 10444453, 11024028, 12920597 and 2 more]; ALDH3B2 [PMID 1417776, 5498429, 8595899, 10444453, 11024028, 12920597 and 2 more]; AMPD1 [PMID 1400401, 1417776, 2345176, 8595899, 10444453, 11024028 and 3 more]; AMPD2 [PMID 1400401, 1417776, 2345176, 8595899, 10444453, 11024028 and 3 more]; AMPD3 [PMID 1400401, 1417776, 2345176, 8595899, 10444453, 11024028 and 3 more]; AOC1 [PMID 1417776, 2051998, 3111885, 7040832, 8595899, 8920635 and 16 more]; AOC2 [PMID 1417776, 4156831, 8255365, 8595899, 8920635, 9653080 and 12 more]; AOC3 [PMID 1417776, 2051998, 3111885, 4156831, 7040832, 8255365 and 23 more]; CDA [PMID 1417776, 7923172, 8001985, 8422236, 8595899, 10444453 and 6 more]; CTH [PMID 1417776, 6461656, 8595899, 10444453, 10727430, 11024028 and 4 more]; DCTD [PMID 1417776, 7642519, 7685356, 8595899, 10444453, 11024028 and 3 more]; FTCD [PMID 1417776, 8595899, 10444453, 11024028, 12920597, 14697341 and 2 more]; GDA [PMID 1417776, 8595899, 10075721, 10444453, 11024028, 12920597 and 2 more]; GMPR [PMID 1417776, 8188226, 8595899, 10444453, 11024028, 12009299 and 3 more]; GMPR2 [PMID 1417776, 8188226, 8595899, 10444453, 11024028, 12009299 and 3 more]; GNPDA1 [PMID 1417776, 8595899, 9714720, 10444453, 11024028, 12920597 and 2 more]; GNPDA2 [PMID 1417776, 8595899, 9714720, 10444453, 11024028, 12920597 and 2 more]; HAL [PMID 1417776, 8530107, 8595899, 10444453, 11024028, 12920597 and 2 more]; HIBCH [PMID 1417776, 3888072, 8595899, 10444453, 11024028, 12920597 and 2 more]; HMBS [PMID 1417776, 2875434, 8595899, 10444453, 11024028, 12920597 and 2 more].
RHBG catalyses a step that follows the step catalysed by IDH1 [PMID 319948, 894284, 1417776, 3003502, 4436326, 5114531 and 6 more]; IDH2 [PMID 319948, 894284, 1417776, 3003502, 4436326, 5114531 and 6 more]; MAOA [PMID 1417776, 4156831, 8255365, 8595899, 8920635, 9653080 and 12 more]; MAOB [PMID 1417776, 4156831, 8255365, 8595899, 8920635, 9653080 and 12 more]; PNPO [PMID 1417776, 6380540, 8595899, 10444453, 11024028, 12920597 and 2 more]; RPIA [PMID 1417776, 6403048, 8595899, 10444453, 11024028, 12072962 and 5 more]; SDS [PMID 1417776, 8595899, 10444453, 11024028, 12361482, 12920597 and 2 more]; SLC12A1 [PMID 1417776, 7629105, 8595899, 8640224, 10444453, 10617769 and 6 more]; SLC12A4 [PMID 1417776, 8595899, 8663127, 10187864, 10347194, 10444453 and 7 more]; SLC12A6 [PMID 1417776, 8595899, 8663127, 10187864, 10347194, 10444453 and 7 more]; SLC12A7 [PMID 1417776, 8595899, 8663127, 10187864, 10347194, 10444453 and 7 more]; SLC24A2 [PMID 1417776, 8595899, 9478004, 10444453, 10484410, 10662833 and 7 more]; SLC9A1 [PMID 1417776, 2536298, 2581505, 7631746, 8199403, 8595899 and 6 more]; SLC9A2 [PMID 1417776, 2536298, 2581505, 7631746, 8199403, 8595899 and 6 more]; SLC9A3 [PMID 1417776, 2536298, 2581505, 7631746, 8199403, 8595899 and 6 more].
RHBG catalyses a step that precedes the step catalysed by AKR1A1 [PMID 1417776, 8595899, 10444453, 11024028, 12009299, 12669231 and 3 more]; AKR1B1 [PMID 1417776, 8595899, 10444453, 11024028, 12009299, 12669231 and 3 more]; CTPS1 [PMID 1417776, 8595899, 10444453, 11024028, 12920597, 14966114 and 1 more]; DCTD [PMID 1417776, 7642519, 7685356, 8595899, 10444453, 11024028 and 3 more]; GLUL [PMID 1417776, 8551033, 8595899, 9359847, 10444453, 10852913 and 7 more]; HIBCH [PMID 1417776, 3888072, 8595899, 10444453, 11024028, 12920597 and 2 more]; LGSN [PMID 1417776, 8595899, 10444453, 11024028, 12920597, 14966114 and 1 more]; PNPO [PMID 1417776, 6380540, 8595899, 10444453, 11024028, 12920597 and 2 more]; RPIA [PMID 1417776, 6403048, 8595899, 10444453, 11024028, 12072962 and 5 more]; SLC12A1 [PMID 1417776, 7629105, 8595899, 8640224, 10444453, 10617769 and 6 more]; SLC12A4 [PMID 1417776, 8595899, 8663127, 10187864, 10347194, 10444453 and 7 more]; SLC12A6 [PMID 1417776, 8595899, 8663127, 10187864, 10347194, 10444453 and 7 more]; SLC12A7 [PMID 1417776, 8595899, 8663127, 10187864, 10347194, 10444453 and 7 more]; SLC24A2 [PMID 1417776, 8595899, 9478004, 10444453, 10484410, 10662833 and 7 more]; SLC9A1 [PMID 1417776, 2536298, 2581505, 7631746, 8199403, 8595899 and 6 more]; SLC9A2 [PMID 1417776, 2536298, 2581505, 7631746, 8199403, 8595899 and 6 more]; SLC9A3 [PMID 1417776, 2536298, 2581505, 7631746, 8199403, 8595899 and 6 more].
RHBG controls transport of the chemical ammonium [PMID 1417776, 8595899, 10444453, 10852913, 11024028, 11062476 and 3 more].